N-acylneuraminate cytidylyltransferase (gene CMAS, UniProt Q3SZM5, BMDBP00789)

Organism: Bos taurus
Type: enzyme
EC: 2.7.7.43
General function: Involved in N-acylneuraminate cytidylyltransferase acti
Specific function: Catalyzes the activation of N-acetylneuraminic acid (NeuNAc) to cytidine 5'-monophosphate N-acetylneuraminic acid (CMP-NeuNAc), a substrate required for the addition of sialic acid. Has some activity toward NeuNAc, N-glycolylneuraminic acid (Neu5Gc) or 2-keto-3-deoxy-D-glycero-D-galacto-nononic acid (KDN) (By similarity).

Reactions:
N-Acetylneuraminic acid + Cytidine triphosphate <=> Cytidine monophosphate N-acetylneuraminic acid + Pyrophosphate

Pathways:
Amino Sugar Metabolism (SMP0087175); Amino-sugar metabolism; N-acetylneuraminate metabolism

Associated metabolites:
Pyrophosphate; Cytidine monophosphate N-acetylneuraminic acid